MNXR135201: Hydrogen:quinone oxidoreductase

Reaction: H2 (MNXM1108018) + menaquinone-2 (MNXM89812) = Menaquinol (MNXM736186)
Mass and charge balanced.
Compounds:
- H2 (MNXM1108018; chebi:18276), H2, charge 0, SMILES [H][H]
- menaquinone-2 (MNXM89812; metacycM:CPD-9730), C21H24O2, charge 0, SMILES CC(C)=CCC/C(C)=C/CC1=C(C)C(=O)C2=C(C=CC=C2)C1=O
- Menaquinol (MNXM736186; sabiorkM:8175), C21H26O2, charge 0, SMILES CC(C)=CCC/C(C)=C/CC1=C(O)C2=CC=CC=C2C(O)=C1C
EC numbers: 1.12.5.1 (hydrogen:quinone oxidoreductase)

The same reaction in each source database:
- ModelSEED rxn06288 (Hydrogen:quinone oxidoreductase; R02965): mql7 + H2 = Menaquinol
